NAD(+) salvage (from nicotinate, nicotinamide, ribosylnicotinamide) (Dmel)
Organism: Drosophila melanogaster
Type: Gene Ontology causal activity model

Activities:
1. nicotinamidase activity, enabled by Naam [direct assay: FB:FBrf0207070, PMID 18678867]
   nicotinamide => nicotinate [FB:FBrf0207070, PMID 18678867]
   occurs in: cytosol [GO_REF:0000111]
   part of: NAD+ biosynthetic process via the salvage pathway [PMID 36476387]

2. nicotinate phosphoribosyltransferase activity, enabled by Naprt [direct assay: PMID 36476387]
   nicotinate => nicotinate D-ribonucleotide(2-) [FB:FBrf0255270, GO_REF:0000024]
   occurs in: cytosol [GO_REF:0000024]
   part of: NAD+ biosynthetic process via the salvage pathway [PMID 36476387]

3. nicotinate-nucleotide adenylyltransferase activity, enabled by Nmnat [sequence similarity: GO_REF:0000024]
   nicotinate D-ribonucleotide(2-) => deamido-NAD(2-)
   occurs in: cytosol [PMID 26616331]
   part of: NAD+ biosynthetic process via the salvage pathway [PMID 36476387]

4. NAD+ synthase (glutamine-hydrolyzing) activity, enabled by Nadsyn [direct assay: PMID 36476387]
   deamido-NAD(2-) => NAD(1-)
   occurs in: cytosol [GO_REF:0000111]
   part of: NAD+ biosynthetic process via the salvage pathway [PMID 36476387]

5. ribosylnicotinamide kinase activity, enabled by Nmrk [direct assay: PMID 36476387]
   N-ribosylnicotinamide => NMN(-) [FB:FBrf0255270, GO_REF:0000024]
   occurs in: cytosol [GO_REF:0000111]
   part of: NAD+ biosynthetic process via the salvage pathway [PMID 36476387]

6. nicotinamide-nucleotide adenylyltransferase activity, enabled by Nmnat [direct assay: PMID 17132048]
   NMN(-) => NAD(1-) [FB:FBrf0192124, PMID 17132048]
   occurs in: cytosol [PMID 26616331]
   part of: NAD+ biosynthetic process via the salvage pathway [PMID 36476387]

7. NAD+ kinase activity, enabled by Nadk1a [mutant phenotype: PMID 34965438]
   NAD(1-) => NADP(3-) [FB:FBrf0252285, PMID 34965438]
   occurs in: cytosol [GO_REF:0000024]
   part of: NADP+ biosynthetic process [PMID 34965438]

Gene products: Naam, Nadk1a, Nadsyn, Naprt, Nmnat, Nmrk